Increase, Liver and splenic hemosiderosis
Key event 161, AOP-Wiki

Level of organisation: Organ
Organ: liver
Component: object hemosiderosis (D006486), action increased
Upstream events: Damaging, Red blood cells; hemolysis
Downstream events: N/A, Methemoglobinemia, decreased hemoglobin, hematocrit, red blood cell number

Part of:
- Oxidation of iron in hemoglobin leading to hematotoxicity (AOP 31, as key event)